Curated chemical-gene interactions, Comparative Toxicogenomics Database
Organism: Bos taurus

Effects on cell and tissue processes:
- the compound analog results in decreased mitochondrial electron transport, NADH to ubiquinone, in Mitochondria, Heart, Submitochondrial Particles (PMID 9282833)

Compound: dehydrorotenone (MeSH C541867)
